MOB1A: innate immunity interactions
Curated in InnateDB. Organism: Homo sapiens.

APP interacts with MOB1A (physical association). protein array, PMID 21832049